Dual role of microbial metabolites in carcinogenesis
The intricate interplay of microbial metabolomics and carcinogenesis: a spotlight on mechanistic pathways, clinical implications and methodological challenges. Mostafa Eysha, et al. Front Cell Infect Microbiol. 2026 May 29;16(NA). PMC13259796, F2

The dual role of microbial metabolites in carcinogenesis. Microbial metabolites derived from the large intestine exert opposing effects on cancer development. Pro-carcinogenic mechanisms involve metabolites such as secondary bile acids (SBAs), toxins, hydrogen sulfide (H2S), and phenols, which promote tumor progression through chronic inflammation (NF-κB, IL-6), DNA damage and genotoxicity (ROS, alkylation), metabolic reprogramming (Warburg effect, glycolysis), and activation of oncogenic signaling pathways (MAPK, β-catenin), ultimately leading to increased cancer proliferation and invasiveness. In contrast, anti-carcinogenic mechanisms are mediated by metabolites including short-chain fatty acids (SCFAs; e.g., butyrate and propionate), urolithin A, and tryptophan catabolites, which promote tumor suppression via immune modulation (Tregs, CD8+ T cells, anti-inflammatory effects), selective apoptosis (HDAC inhibition, p53 activation), and epigenetic regulation (histone acetylation, tumor suppressor gene reactivation), resulting in cancer cell apoptosis, immune surveillance, and differentiation. The balance between these opposing pathways—shaped by the host microenvironment, metabolite concentrations, and specific microbial communities—ultimately determines cancer risk

Automatic matches of the figure's words to Homo sapiens gene names (unchecked): MAPK1, MAPK3, MAPK11, MAPK12, MAPK13, MAPK14, MAPK8, MAPK9, MAPK10, CTNNB1, IL6, HDAC9, HDAC1, HDAC2, HDAC3, HDAC8, HDAC4, HDAC5, HDAC7, HDAC6, HDAC10, SIRT1, SIRT2, SIRT3, SIRT4, SIRT5, SIRT6, SIRT7, HDAC11, FCN2, GCHFR, IL12A, CDK5R1, UPK3B, CD8A, CD8B, H1-0, H1-1, H1-2, H1-3, H1-4, H1-5, H1-6, H1-7, H1-8, H1-10, H2AB1, H2AJ, H2AZ2, H2AX, MACROH2A1, MACROH2A2, H2AZ1, H2AC1, H2AC6, H2AC7, H2AC12, H2AC14, H2AC21, H2AC20, H2AC25, H2BC1, H2BC3, H2BC5, H2BC9, H2BC11, H2BC12, H2BC13, H2BC14, H2BC15, H2BC17, H2BC18, H2BC19P, H2BC20P, H2BC21, H2BC26, H2BC12L, H2BW2, H2BW1, H3-4, H3-5, H4C7, MED6
